glycerol degradation I in an organism that the file does not name
Subsystem of OptFlux repository model iCyh755, a genome-scale metabolic model of an organism that the file does not name. It holds 2 reactions.
The model file names no subsystems; reactions are grouped by the subsystem or pathway that their identifiers have in BiGG, VMH, KEGG or MetaCyc, so a group may be only a fragment of its pathway.

- Glycerol [extracellular] ⇌ Glycerol [periplasm]. glycerol transport via diffusion (extracellular to periplasm), no gene assigned.
- Glycerol [cytosol] ⇌ Glycerol [periplasm]. glycerol transport via diffusion reversible, no gene assigned.